MNXR131530: alpha-galactosidase

Reaction: beta-D-galactose (MNXM112) + Fucosyl-alpha1->2-galactose (MNXM167752) = Gal-alpha1->3(Fuc-alpha1->2)Gal (MNXM167763) + H2O (WATER)
Not balanced or not checked.
Compounds:
- beta-D-galactose (MNXM112; chebi:27667), C6H12O6, charge 0, SMILES OC[C@H]1O[C@@H](O)[C@H](O)[C@@H](O)[C@H]1O
- Fucosyl-alpha1->2-galactose (MNXM167752; sabiorkM:28030)
- Gal-alpha1->3(Fuc-alpha1->2)Gal (MNXM167763; sabiorkM:28031)
- H2O (WATER; mnx:WATER), H2O, charge 0, SMILES [H]O[H]
EC numbers: 3.2.1.22 (alpha-galactosidase)

The same reaction in each source database:
- SABIO-RK 12835: H2O + Gal-alpha1->3(Fuc-alpha1->2)Gal = beta-D-Galactose + Fucosyl-alpha1->2-galactose
